Curated chemical-gene interactions, Comparative Toxicogenomics Database
Organism: Mus musculus

Interactions in context:
- the compound inhibits the reaction [Ubiquinone affects the reaction [DHODH protein results in increased oxidation of 4,5-dihydroorotic acid]] (PMID 11248707)

Compound: X 910279 (MeSH C102911)
